Tubulin--tyrosine ligase (gene TTL, UniProt Q8NG68, HMDBP08831, locus 2q13); also called TTL

Organism: Homo sapiens
EC: 6.3.2.25
General function: Involved in catalytic activity
Specific function: Catalyzes the post-translational addition of a tyrosine to the C-terminal end of detyrosinated alpha-tubulin (By similarity).
Domains: TTL (PF03133)

Reactions:
Adenosine triphosphate + detyrosinated alpha-tubulin + L-Tyrosine = alpha-tubulin + ADP+Phosphate (experimental data)

Associated metabolites:
Magnesium; Potassium; L-Tyrosine; Adenosine triphosphate; ADP; Phosphate

Gene Ontology:
Biological process: cellular protein modification process; microtubule cytoskeleton organization; regulation of axon extension
Function: catalytic activity; ligase activity; ligase activity, forming carbon-nitrogen bonds; acid-amino acid ligase activity; tubulin-tyrosine ligase activity
Molecular function: ATP binding; tubulin-tyrosine ligase activity
Process: metabolic process; biopolymer metabolism; biopolymer modification; protein modification; physiological process; metabolism; macromolecule metabolism; macromolecule metabolic process; macromolecule modification; protein modification process

References:
PMID 15815621, PMID 15489334, PMID 17974005